cAMP-specific phosphodiesterase
KEGG ortholog K13294
Symbol: PDEB2, PDE2B
EC: 3.1.4.53

## Reactions catalysed
  3',5'-Cyclic AMP + H2O <=> AMP (R00191)

## Pathways
  Purine metabolism (map00230)
  Metabolic pathways (map01100)

## Functional classification
  Enzymes > 3. Hydrolases > 3.1  Acting on ester bonds > 3.1.4  Phosphoric-diester hydrolases > 3.1.4.53  3',5'-cyclic-AMP phosphodiesterase

## Cross-references
  GO: 0004115

## References
  Rascon A et al. Cloning and characterization of a cAMP-specific phosphodiesterase (TbPDE2B) from Trypanosoma brucei. Proc Natl Acad Sci U S A 99:4714-9 (2002) doi:10.1073/pnas.002031599
  Johner A et al. Cyclic nucleotide specific phosphodiesterases of Leishmania major. BMC Microbiol 6:25 (2006) doi:10.1186/1471-2180-6-25
